Curated chemical-gene interactions, Comparative Toxicogenomics Database (part 2 of 6)
Organism: Ovis aries

- [[the compound co-treated with Pantothenic Acid co-treated with INS protein co-treated with Dexamethasone co-treated with 1-Methyl-3-isobutylxanthine co-treated with Rosiglitazone] results in increased susceptibility to bisphenol A] which results in decreased expression of CELSR3 mRNA (PMID 35504463)
- [[the compound co-treated with Pantothenic Acid co-treated with INS protein co-treated with Dexamethasone co-treated with 1-Methyl-3-isobutylxanthine co-treated with Rosiglitazone] results in increased susceptibility to bisphenol A] which results in decreased expression of CEP126 mRNA (PMID 35504463)
- [[the compound co-treated with Pantothenic Acid co-treated with INS protein co-treated with Dexamethasone co-treated with 1-Methyl-3-isobutylxanthine co-treated with Rosiglitazone] results in increased susceptibility to bisphenol A] which results in decreased expression of CEP85L mRNA (PMID 35504463)
- [[the compound co-treated with Pantothenic Acid co-treated with INS protein co-treated with Dexamethasone co-treated with 1-Methyl-3-isobutylxanthine co-treated with Rosiglitazone] results in increased susceptibility to bisphenol A] which results in increased expression of CFAP276 mRNA (PMID 35504463)
- [[the compound co-treated with Pantothenic Acid co-treated with INS protein co-treated with Dexamethasone co-treated with 1-Methyl-3-isobutylxanthine co-treated with Rosiglitazone] results in increased susceptibility to bisphenol A] which results in decreased expression of CHD7 mRNA (PMID 35504463)
- [[the compound co-treated with Pantothenic Acid co-treated with INS protein co-treated with Dexamethasone co-treated with 1-Methyl-3-isobutylxanthine co-treated with Rosiglitazone] results in increased susceptibility to bisphenol A] which results in decreased expression of CHI3L1 mRNA (PMID 35504463)
- [[the compound co-treated with Pantothenic Acid co-treated with INS protein co-treated with Dexamethasone co-treated with 1-Methyl-3-isobutylxanthine co-treated with Rosiglitazone] results in increased susceptibility to bisphenol A] which results in decreased expression of CHL1 mRNA (PMID 35504463)
- [[the compound co-treated with Pantothenic Acid co-treated with INS protein co-treated with Dexamethasone co-treated with 1-Methyl-3-isobutylxanthine co-treated with Rosiglitazone] results in increased susceptibility to bisphenol A] which results in decreased expression of CHN2 mRNA (PMID 35504463)
- [[the compound co-treated with Pantothenic Acid co-treated with INS protein co-treated with Dexamethasone co-treated with 1-Methyl-3-isobutylxanthine co-treated with Rosiglitazone] results in increased susceptibility to bisphenol A] which results in increased expression of CHPT1 mRNA (PMID 35504463)
- [[the compound co-treated with Pantothenic Acid co-treated with INS protein co-treated with Dexamethasone co-treated with 1-Methyl-3-isobutylxanthine co-treated with Rosiglitazone] results in increased susceptibility to bisphenol A] which results in increased expression of CHRDL1 mRNA (PMID 35504463)
- [[the compound co-treated with Pantothenic Acid co-treated with INS protein co-treated with Dexamethasone co-treated with 1-Methyl-3-isobutylxanthine co-treated with Rosiglitazone] results in increased susceptibility to bisphenol A] which results in increased expression of CHRNA5 mRNA (PMID 35504463)
- [[the compound co-treated with Pantothenic Acid co-treated with INS protein co-treated with Dexamethasone co-treated with 1-Methyl-3-isobutylxanthine co-treated with Rosiglitazone] results in increased susceptibility to bisphenol A] which results in decreased expression of CHST15 mRNA (PMID 35504463)
- [[the compound co-treated with Pantothenic Acid co-treated with INS protein co-treated with Dexamethasone co-treated with 1-Methyl-3-isobutylxanthine co-treated with Rosiglitazone] results in increased susceptibility to bisphenol A] which results in decreased expression of CIART mRNA (PMID 35504463)
- [[the compound co-treated with Pantothenic Acid co-treated with INS protein co-treated with Dexamethasone co-treated with 1-Methyl-3-isobutylxanthine co-treated with Rosiglitazone] results in increased susceptibility to bisphenol A] which results in decreased expression of CLMN mRNA (PMID 35504463)
- [[the compound co-treated with Pantothenic Acid co-treated with INS protein co-treated with Dexamethasone co-treated with 1-Methyl-3-isobutylxanthine co-treated with Rosiglitazone] results in increased susceptibility to bisphenol A] which results in decreased expression of CLOCK mRNA (PMID 35504463)
- [[the compound co-treated with Pantothenic Acid co-treated with INS protein co-treated with Dexamethasone co-treated with 1-Methyl-3-isobutylxanthine co-treated with Rosiglitazone] results in increased susceptibility to bisphenol A] which results in decreased expression of CNOT6L mRNA (PMID 35504463)
- [[the compound co-treated with Pantothenic Acid co-treated with INS protein co-treated with Dexamethasone co-treated with 1-Methyl-3-isobutylxanthine co-treated with Rosiglitazone] results in increased susceptibility to bisphenol A] which results in decreased expression of CNR1 mRNA (PMID 35504463)
- [[the compound co-treated with Pantothenic Acid co-treated with INS protein co-treated with Dexamethasone co-treated with 1-Methyl-3-isobutylxanthine co-treated with Rosiglitazone] results in increased susceptibility to bisphenol A] which results in decreased expression of COL11A1 mRNA (PMID 35504463)
- [[the compound co-treated with Pantothenic Acid co-treated with INS protein co-treated with Dexamethasone co-treated with 1-Methyl-3-isobutylxanthine co-treated with Rosiglitazone] results in increased susceptibility to bisphenol A] which results in decreased expression of COL12A1 mRNA (PMID 35504463)
- [[the compound co-treated with Pantothenic Acid co-treated with INS protein co-treated with Dexamethasone co-treated with 1-Methyl-3-isobutylxanthine co-treated with Rosiglitazone] results in increased susceptibility to bisphenol A] which results in decreased expression of COL18A1 mRNA (PMID 35504463)
- [[the compound co-treated with Pantothenic Acid co-treated with INS protein co-treated with Dexamethasone co-treated with 1-Methyl-3-isobutylxanthine co-treated with Rosiglitazone] results in increased susceptibility to bisphenol A] which results in decreased expression of COL27A1 mRNA (PMID 35504463)
- [[the compound co-treated with Pantothenic Acid co-treated with INS protein co-treated with Dexamethasone co-treated with 1-Methyl-3-isobutylxanthine co-treated with Rosiglitazone] results in increased susceptibility to bisphenol A] which results in decreased expression of COL4A1 mRNA (PMID 35504463)
- [[the compound co-treated with Pantothenic Acid co-treated with INS protein co-treated with Dexamethasone co-treated with 1-Methyl-3-isobutylxanthine co-treated with Rosiglitazone] results in increased susceptibility to bisphenol A] which results in decreased expression of COL4A2 mRNA (PMID 35504463)
- [[the compound co-treated with Pantothenic Acid co-treated with INS protein co-treated with Dexamethasone co-treated with 1-Methyl-3-isobutylxanthine co-treated with Rosiglitazone] results in increased susceptibility to bisphenol A] which results in decreased expression of COL4A4 mRNA (PMID 35504463)
- [[the compound co-treated with Pantothenic Acid co-treated with INS protein co-treated with Dexamethasone co-treated with 1-Methyl-3-isobutylxanthine co-treated with Rosiglitazone] results in increased susceptibility to bisphenol A] which results in decreased expression of COL4A6 mRNA (PMID 35504463)
- [[the compound co-treated with Pantothenic Acid co-treated with INS protein co-treated with Dexamethasone co-treated with 1-Methyl-3-isobutylxanthine co-treated with Rosiglitazone] results in increased susceptibility to bisphenol A] which results in decreased expression of COL7A1 mRNA (PMID 35504463)
- [[the compound co-treated with Pantothenic Acid co-treated with INS protein co-treated with Dexamethasone co-treated with 1-Methyl-3-isobutylxanthine co-treated with Rosiglitazone] results in increased susceptibility to bisphenol A] which results in increased expression of CORO2B mRNA (PMID 35504463)
- [[the compound co-treated with Pantothenic Acid co-treated with INS protein co-treated with Dexamethasone co-treated with 1-Methyl-3-isobutylxanthine co-treated with Rosiglitazone] results in increased susceptibility to bisphenol A] which results in decreased expression of COXFA4L2 mRNA (PMID 35504463)
- [[the compound co-treated with Pantothenic Acid co-treated with INS protein co-treated with Dexamethasone co-treated with 1-Methyl-3-isobutylxanthine co-treated with Rosiglitazone] results in increased susceptibility to bisphenol A] which results in decreased expression of CPQ mRNA (PMID 35504463)
- [[the compound co-treated with Pantothenic Acid co-treated with INS protein co-treated with Dexamethasone co-treated with 1-Methyl-3-isobutylxanthine co-treated with Rosiglitazone] results in increased susceptibility to bisphenol A] which results in decreased expression of CSNK1G1 mRNA (PMID 35504463)
- [[the compound co-treated with Pantothenic Acid co-treated with INS protein co-treated with Dexamethasone co-treated with 1-Methyl-3-isobutylxanthine co-treated with Rosiglitazone] results in increased susceptibility to bisphenol A] which results in decreased expression of CTDSPL mRNA (PMID 35504463)
- [[the compound co-treated with Pantothenic Acid co-treated with INS protein co-treated with Dexamethasone co-treated with 1-Methyl-3-isobutylxanthine co-treated with Rosiglitazone] results in increased susceptibility to bisphenol A] which results in decreased expression of CTHRC1 mRNA (PMID 35504463)
- [[the compound co-treated with Pantothenic Acid co-treated with INS protein co-treated with Dexamethasone co-treated with 1-Methyl-3-isobutylxanthine co-treated with Rosiglitazone] results in increased susceptibility to bisphenol A] which results in decreased expression of CTSS mRNA (PMID 35504463)
- [[the compound co-treated with Pantothenic Acid co-treated with INS protein co-treated with Dexamethasone co-treated with 1-Methyl-3-isobutylxanthine co-treated with Rosiglitazone] results in increased susceptibility to bisphenol A] which results in decreased expression of CUBN mRNA (PMID 35504463)
- [[the compound co-treated with Pantothenic Acid co-treated with INS protein co-treated with Dexamethasone co-treated with 1-Methyl-3-isobutylxanthine co-treated with Rosiglitazone] results in increased susceptibility to bisphenol A] which results in increased expression of CYB5A mRNA (PMID 35504463)
- [[the compound co-treated with Pantothenic Acid co-treated with INS protein co-treated with Dexamethasone co-treated with 1-Methyl-3-isobutylxanthine co-treated with Rosiglitazone] results in increased susceptibility to bisphenol A] which results in decreased expression of CYP24A1 mRNA (PMID 35504463)
- [[the compound co-treated with Pantothenic Acid co-treated with INS protein co-treated with Dexamethasone co-treated with 1-Methyl-3-isobutylxanthine co-treated with Rosiglitazone] results in increased susceptibility to bisphenol A] which results in decreased expression of DAB2IP mRNA (PMID 35504463)
- [[the compound co-treated with Pantothenic Acid co-treated with INS protein co-treated with Dexamethasone co-treated with 1-Methyl-3-isobutylxanthine co-treated with Rosiglitazone] results in increased susceptibility to bisphenol A] which results in decreased expression of DCC mRNA (PMID 35504463)
- [[the compound co-treated with Pantothenic Acid co-treated with INS protein co-treated with Dexamethasone co-treated with 1-Methyl-3-isobutylxanthine co-treated with Rosiglitazone] results in increased susceptibility to bisphenol A] which results in decreased expression of DDI2 mRNA (PMID 35504463)
- [[the compound co-treated with Pantothenic Acid co-treated with INS protein co-treated with Dexamethasone co-treated with 1-Methyl-3-isobutylxanthine co-treated with Rosiglitazone] results in increased susceptibility to bisphenol A] which results in decreased expression of DENND1B mRNA (PMID 35504463)
- [[the compound co-treated with Pantothenic Acid co-treated with INS protein co-treated with Dexamethasone co-treated with 1-Methyl-3-isobutylxanthine co-treated with Rosiglitazone] results in increased susceptibility to bisphenol A] which results in decreased expression of DENND1C mRNA (PMID 35504463)
- [[the compound co-treated with Pantothenic Acid co-treated with INS protein co-treated with Dexamethasone co-treated with 1-Methyl-3-isobutylxanthine co-treated with Rosiglitazone] results in increased susceptibility to bisphenol A] which results in decreased expression of DENND5B mRNA (PMID 35504463)
- [[the compound co-treated with Pantothenic Acid co-treated with INS protein co-treated with Dexamethasone co-treated with 1-Methyl-3-isobutylxanthine co-treated with Rosiglitazone] results in increased susceptibility to bisphenol A] which results in decreased expression of DGKE mRNA (PMID 35504463)
- [[the compound co-treated with Pantothenic Acid co-treated with INS protein co-treated with Dexamethasone co-treated with 1-Methyl-3-isobutylxanthine co-treated with Rosiglitazone] results in increased susceptibility to bisphenol A] which results in decreased expression of DGKH mRNA (PMID 35504463)
- [[the compound co-treated with Pantothenic Acid co-treated with INS protein co-treated with Dexamethasone co-treated with 1-Methyl-3-isobutylxanthine co-treated with Rosiglitazone] results in increased susceptibility to bisphenol A] which results in decreased expression of DKK3 mRNA (PMID 35504463)
- [[the compound co-treated with Pantothenic Acid co-treated with INS protein co-treated with Dexamethasone co-treated with 1-Methyl-3-isobutylxanthine co-treated with Rosiglitazone] results in increased susceptibility to bisphenol A] which results in decreased expression of DKKL1 mRNA (PMID 35504463)
- [[the compound co-treated with Pantothenic Acid co-treated with INS protein co-treated with Dexamethasone co-treated with 1-Methyl-3-isobutylxanthine co-treated with Rosiglitazone] results in increased susceptibility to bisphenol A] which results in decreased expression of DNAAF9 mRNA (PMID 35504463)
- [[the compound co-treated with Pantothenic Acid co-treated with INS protein co-treated with Dexamethasone co-treated with 1-Methyl-3-isobutylxanthine co-treated with Rosiglitazone] results in increased susceptibility to bisphenol A] which results in decreased expression of DNHD1 mRNA (PMID 35504463)
- [[the compound co-treated with Pantothenic Acid co-treated with INS protein co-treated with Dexamethasone co-treated with 1-Methyl-3-isobutylxanthine co-treated with Rosiglitazone] results in increased susceptibility to bisphenol A] which results in decreased expression of DOCK5 mRNA (PMID 35504463)
- [[the compound co-treated with Pantothenic Acid co-treated with INS protein co-treated with Dexamethasone co-treated with 1-Methyl-3-isobutylxanthine co-treated with Rosiglitazone] results in increased susceptibility to bisphenol A] which results in decreased expression of DOCK6 mRNA (PMID 35504463)
- [[the compound co-treated with Pantothenic Acid co-treated with INS protein co-treated with Dexamethasone co-treated with 1-Methyl-3-isobutylxanthine co-treated with Rosiglitazone] results in increased susceptibility to bisphenol A] which results in decreased expression of DOCK8 mRNA (PMID 35504463)
- [[the compound co-treated with Pantothenic Acid co-treated with INS protein co-treated with Dexamethasone co-treated with 1-Methyl-3-isobutylxanthine co-treated with Rosiglitazone] results in increased susceptibility to bisphenol A] which results in decreased expression of DOK4 mRNA (PMID 35504463)
- [[the compound co-treated with Pantothenic Acid co-treated with INS protein co-treated with Dexamethasone co-treated with 1-Methyl-3-isobutylxanthine co-treated with Rosiglitazone] results in increased susceptibility to bisphenol A] which results in decreased expression of DPYD mRNA (PMID 35504463)
- [[the compound co-treated with Pantothenic Acid co-treated with INS protein co-treated with Dexamethasone co-treated with 1-Methyl-3-isobutylxanthine co-treated with Rosiglitazone] results in increased susceptibility to bisphenol A] which results in decreased expression of DSG2 mRNA (PMID 35504463)
- [[the compound co-treated with Pantothenic Acid co-treated with INS protein co-treated with Dexamethasone co-treated with 1-Methyl-3-isobutylxanthine co-treated with Rosiglitazone] results in increased susceptibility to bisphenol A] which results in decreased expression of DUSP6 mRNA (PMID 35504463)
- [[the compound co-treated with Pantothenic Acid co-treated with INS protein co-treated with Dexamethasone co-treated with 1-Methyl-3-isobutylxanthine co-treated with Rosiglitazone] results in increased susceptibility to bisphenol A] which results in decreased expression of EBF2 mRNA (PMID 35504463)
- [[the compound co-treated with Pantothenic Acid co-treated with INS protein co-treated with Dexamethasone co-treated with 1-Methyl-3-isobutylxanthine co-treated with Rosiglitazone] results in increased susceptibility to bisphenol A] which results in decreased expression of ECE1 mRNA (PMID 35504463)
- [[the compound co-treated with Pantothenic Acid co-treated with INS protein co-treated with Dexamethasone co-treated with 1-Methyl-3-isobutylxanthine co-treated with Rosiglitazone] results in increased susceptibility to bisphenol A] which results in decreased expression of EFNA5 mRNA (PMID 35504463)
- [[the compound co-treated with Pantothenic Acid co-treated with INS protein co-treated with Dexamethasone co-treated with 1-Methyl-3-isobutylxanthine co-treated with Rosiglitazone] results in increased susceptibility to bisphenol A] which results in decreased expression of ELOVL6 mRNA (PMID 35504463)
- [[the compound co-treated with Pantothenic Acid co-treated with INS protein co-treated with Dexamethasone co-treated with 1-Methyl-3-isobutylxanthine co-treated with Rosiglitazone] results in increased susceptibility to bisphenol A] which results in decreased expression of ENDOD1 mRNA (PMID 35504463)
- [[the compound co-treated with Pantothenic Acid co-treated with INS protein co-treated with Dexamethasone co-treated with 1-Methyl-3-isobutylxanthine co-treated with Rosiglitazone] results in increased susceptibility to bisphenol A] which affects the expression of ENPP2 mRNA (PMID 35504463)
- [[the compound co-treated with Pantothenic Acid co-treated with INS protein co-treated with Dexamethasone co-treated with 1-Methyl-3-isobutylxanthine co-treated with Rosiglitazone] results in increased susceptibility to bisphenol A] which results in decreased expression of EPB41L1 mRNA (PMID 35504463)
- [[the compound co-treated with Pantothenic Acid co-treated with INS protein co-treated with Dexamethasone co-treated with 1-Methyl-3-isobutylxanthine co-treated with Rosiglitazone] results in increased susceptibility to bisphenol A] which results in decreased expression of EPB41L3 mRNA (PMID 35504463)
- [[the compound co-treated with Pantothenic Acid co-treated with INS protein co-treated with Dexamethasone co-treated with 1-Methyl-3-isobutylxanthine co-treated with Rosiglitazone] results in increased susceptibility to bisphenol A] which results in decreased expression of EPB41L4A mRNA (PMID 35504463)
- [[the compound co-treated with Pantothenic Acid co-treated with INS protein co-treated with Dexamethasone co-treated with 1-Methyl-3-isobutylxanthine co-treated with Rosiglitazone] results in increased susceptibility to bisphenol A] which results in decreased expression of EPB41L5 mRNA (PMID 35504463)
- [[the compound co-treated with Pantothenic Acid co-treated with INS protein co-treated with Dexamethasone co-treated with 1-Methyl-3-isobutylxanthine co-treated with Rosiglitazone] results in increased susceptibility to bisphenol A] which results in decreased expression of EPHA2 mRNA (PMID 35504463)
- [[the compound co-treated with Pantothenic Acid co-treated with INS protein co-treated with Dexamethasone co-treated with 1-Methyl-3-isobutylxanthine co-treated with Rosiglitazone] results in increased susceptibility to bisphenol A] which results in decreased expression of EPHB2 mRNA (PMID 35504463)
- [[the compound co-treated with Pantothenic Acid co-treated with INS protein co-treated with Dexamethasone co-treated with 1-Methyl-3-isobutylxanthine co-treated with Rosiglitazone] results in increased susceptibility to bisphenol A] which results in decreased expression of ERMP1 mRNA (PMID 35504463)
- [[the compound co-treated with Pantothenic Acid co-treated with INS protein co-treated with Dexamethasone co-treated with 1-Methyl-3-isobutylxanthine co-treated with Rosiglitazone] results in increased susceptibility to bisphenol A] which results in decreased expression of ERN1 mRNA (PMID 35504463)
- [[the compound co-treated with Pantothenic Acid co-treated with INS protein co-treated with Dexamethasone co-treated with 1-Methyl-3-isobutylxanthine co-treated with Rosiglitazone] results in increased susceptibility to bisphenol A] which results in decreased expression of ERO1A mRNA (PMID 35504463)
- [[the compound co-treated with Pantothenic Acid co-treated with INS protein co-treated with Dexamethasone co-treated with 1-Methyl-3-isobutylxanthine co-treated with Rosiglitazone] results in increased susceptibility to bisphenol A] which results in decreased expression of ERRFI1 mRNA (PMID 35504463)
- [[the compound co-treated with Pantothenic Acid co-treated with INS protein co-treated with Dexamethasone co-treated with 1-Methyl-3-isobutylxanthine co-treated with Rosiglitazone] results in increased susceptibility to bisphenol A] which results in increased expression of F2R mRNA (PMID 35504463)
- [[the compound co-treated with Pantothenic Acid co-treated with INS protein co-treated with Dexamethasone co-treated with 1-Methyl-3-isobutylxanthine co-treated with Rosiglitazone] results in increased susceptibility to bisphenol A] which results in increased expression of FABP4 mRNA (PMID 35504463)
- [[the compound co-treated with Pantothenic Acid co-treated with INS protein co-treated with Dexamethasone co-treated with 1-Methyl-3-isobutylxanthine co-treated with Rosiglitazone] results in increased susceptibility to bisphenol A] which results in decreased expression of FAM117B mRNA (PMID 35504463)
- [[the compound co-treated with Pantothenic Acid co-treated with INS protein co-treated with Dexamethasone co-treated with 1-Methyl-3-isobutylxanthine co-treated with Rosiglitazone] results in increased susceptibility to bisphenol A] which results in decreased expression of FAM184A mRNA (PMID 35504463)
- [[the compound co-treated with Pantothenic Acid co-treated with INS protein co-treated with Dexamethasone co-treated with 1-Methyl-3-isobutylxanthine co-treated with Rosiglitazone] results in increased susceptibility to bisphenol A] which results in decreased expression of FAM20A mRNA (PMID 35504463)
- [[the compound co-treated with Pantothenic Acid co-treated with INS protein co-treated with Dexamethasone co-treated with 1-Methyl-3-isobutylxanthine co-treated with Rosiglitazone] results in increased susceptibility to bisphenol A] which results in decreased expression of FARP1 mRNA (PMID 35504463)
- [[the compound co-treated with Pantothenic Acid co-treated with INS protein co-treated with Dexamethasone co-treated with 1-Methyl-3-isobutylxanthine co-treated with Rosiglitazone] results in increased susceptibility to bisphenol A] which results in decreased expression of FBN2 mRNA (PMID 35504463)
- [[the compound co-treated with Pantothenic Acid co-treated with INS protein co-treated with Dexamethasone co-treated with 1-Methyl-3-isobutylxanthine co-treated with Rosiglitazone] results in increased susceptibility to bisphenol A] which results in decreased expression of FGD3 mRNA (PMID 35504463)
- [[the compound co-treated with Pantothenic Acid co-treated with INS protein co-treated with Dexamethasone co-treated with 1-Methyl-3-isobutylxanthine co-treated with Rosiglitazone] results in increased susceptibility to bisphenol A] which results in decreased expression of FGF11 mRNA (PMID 35504463)
- [[the compound co-treated with Pantothenic Acid co-treated with INS protein co-treated with Dexamethasone co-treated with 1-Methyl-3-isobutylxanthine co-treated with Rosiglitazone] results in increased susceptibility to bisphenol A] which results in decreased expression of FGFR4 mRNA (PMID 35504463)
- [[the compound co-treated with Pantothenic Acid co-treated with INS protein co-treated with Dexamethasone co-treated with 1-Methyl-3-isobutylxanthine co-treated with Rosiglitazone] results in increased susceptibility to bisphenol A] which results in decreased expression of FIBIN mRNA (PMID 35504463)
- [[the compound co-treated with Pantothenic Acid co-treated with INS protein co-treated with Dexamethasone co-treated with 1-Methyl-3-isobutylxanthine co-treated with Rosiglitazone] results in increased susceptibility to bisphenol A] which results in decreased expression of FNDC1 mRNA (PMID 35504463)
- [[the compound co-treated with Pantothenic Acid co-treated with INS protein co-treated with Dexamethasone co-treated with 1-Methyl-3-isobutylxanthine co-treated with Rosiglitazone] results in increased susceptibility to bisphenol A] which results in decreased expression of FRAS1 mRNA (PMID 35504463)
- [[the compound co-treated with Pantothenic Acid co-treated with INS protein co-treated with Dexamethasone co-treated with 1-Methyl-3-isobutylxanthine co-treated with Rosiglitazone] results in increased susceptibility to bisphenol A] which results in decreased expression of FRMD4A mRNA (PMID 35504463)
- [[the compound co-treated with Pantothenic Acid co-treated with INS protein co-treated with Dexamethasone co-treated with 1-Methyl-3-isobutylxanthine co-treated with Rosiglitazone] results in increased susceptibility to bisphenol A] which results in decreased expression of FRY mRNA (PMID 35504463)
- [[the compound co-treated with Pantothenic Acid co-treated with INS protein co-treated with Dexamethasone co-treated with 1-Methyl-3-isobutylxanthine co-treated with Rosiglitazone] results in increased susceptibility to bisphenol A] which results in decreased expression of FZD6 mRNA (PMID 35504463)
- [[the compound co-treated with Pantothenic Acid co-treated with INS protein co-treated with Dexamethasone co-treated with 1-Methyl-3-isobutylxanthine co-treated with Rosiglitazone] results in increased susceptibility to bisphenol A] which results in decreased expression of GALNT10 mRNA (PMID 35504463)
- [[the compound co-treated with Pantothenic Acid co-treated with INS protein co-treated with Dexamethasone co-treated with 1-Methyl-3-isobutylxanthine co-treated with Rosiglitazone] results in increased susceptibility to bisphenol A] which results in decreased expression of GAN mRNA (PMID 35504463)

Compound: Biotin (MeSH D001710)
